Platelets orchestrate the prothrombotic immune response in venous thrombosis
Interplay between inflammation and thrombosis in cardiovascular pathology. Konstantin Stark, et al. Nat Rev Cardiol. 2021;18(9):666-682. PMC8100938, F3

Venous thrombosis is mainly triggered by a reduction in blood flow velocity. This reduced blood flow results in an aberrant activation of immunothrombosis, in which a sterile inflammatory response sets the coagulation cascade in motion (part a). Reduced blood flow activates mast cells within the venous vessel wall, which release histamine and activate endothelial cells to mobilize the adhesion molecules P-selectin and von Willebrand factor (vWF) to their surface. Innate immune cells and platelets are recruited to the endothelial surface, which is supported by the binding of all-thiol high mobility group protein B1 (HMGB1) released from platelets to the receptor for advanced glycation end products (RAGE) and Toll-like receptor 2 (TLR2) on monocytes and CXCR2 on neutrophils (part b). CXCR2 activation together with oxidized disulfide HMGB1 interacting with RAGE induce the release of neutrophil extracellular traps (NETs), which are formed in a protein-arginine deiminase type 4 (PAD4)-dependent mechanism. Monocytes are activated by platelet-derived oxidized HMGB1 to release pro-inflammatory mediators such as IL-6 and IL-1β, reinforcing innate immune cell activation (part c). In addition, monocytes release tissue factor (TF), which is activated by protein disulfide-isomerase (PDI) and unleashes the extrinsic coagulation cascade. Clot formation is triggered by TF-dependent thrombin generation and supported by the intrinsic coagulation pathway initiated by the activation of factor XII (FXII) on NETs (part d).

Possible Homo sapiens genes, matched automatically to the figure's text: VWF, IL18, TLR2, TF, HMGB1, CXCR2
Possible Mus musculus genes, matched automatically to the figure's text: Vwf, Il18, Tlr2, Hmgb1, Padis4, Cxcr2
